Dusp2 (MGI:MGI:101911)
Organism: Mus musculus
Type: Gene Ontology causal activity model

Annotated activities:
- Dusp2 has mitogen-activated protein kinase binding; input Mapk14 [PMID 16288922]
- Dusp2 has mitogen-activated protein kinase binding; input Mapk1 [PMID 16288922]
- Dusp2 acts causally upstream of or within protein dephosphorylation [PMID 16288922]
- Dusp2 has phosphoprotein phosphatase activity [PMID 16288922]